Pathway figure: Common vesicular trafficking module in the assembly of the immune synapse and the primary cilium
Paper: The Rab GTPase Rab8 as a shared regulator of ciliogenesis and immune synapse assembly: From a conserved pathway to diverse cellular structures. Laura Patrussi, et al. Small GTPases. 2016 Jan-Mar;7(1):16-20. PMC4905267, Figure 1
Text mining of the figure suggests these Homo sapiens genes: APC, VAMP3, IFT20, SMO

Caption: A common vesicular trafficking module in the assembly of the immune synapse and the primary cilium. Left. Following encounter with specific antigen (Ag) associated to the major histocompatibility complex (MHC) on an antigen presenting cell (APC), engaged TCRs initiate a signaling cascade that promotes polarized recycling of the non-engaged TCRs from an intracellular endosome-associated pool to the immune synapse. IFT20 promotes transit of TCR+ vesicles to Rab11+ recycling endosomes that are transported to the centrosome. Rab8 regulates the last step of vesicle transport and fusion with the contact area by interacting with the v-SNARE VAMP3. Right. The delivery of the ciliary receptor Smoothened (Smo) to the ciliary membrane requires IFT20, which is associated with vesicles destined for the primary cilium asnd subsequently directed to a Rab8+ vesicle compartment at the base of the cilium. Rab8 and its GEF Rabin8 are transported to this location in Rab11+ vesicles. Vesicles subsequently dock at and fuse with the periciliary membrane as a result of the interaction of Rab8 with the v-SNARE VAMP3.
